LuxR family transcriptional regulator, positive regulator of biofilm formation
KEGG ortholog K20918
Symbol: vpsT

[Pathways]
Biofilm formation - Vibrio cholerae (map05111)

[Functional classification]
KEGG Orthology (KO) > Brite Hierarchies > Protein families: genetic information processing > Transcription factors
Transcription factors > Prokaryotic type > Helix-turn-helix > LuxR family

[Cross-references]
COG: COG2197

[References]
Casper-Lindley C and Yildiz FH. VpsT is a transcriptional regulator required for expression of vps biosynthesis genes and the development of rugose colonial morphology in Vibrio cholerae O1 El Tor. J Bacteriol 186:1574-8 (2004) doi:10.1128/JB.186.5.1574-1578.2004
